sorbicillinol biosynthetic gene cluster (FunBGCs FBGC00211)

Organism: Trichoderma reesei QM6a
Core enzymes: NR-PKS, HR-PKS

Genes, in cluster order
- sor7 (TRIREDRAFT_102492; EGR52689.1): short-chain dehydrogenase/reductase Sor7
- sor1 (TRIREDRAFT_73618; EGR52690.1): polyketide synthase Sor1
- sor2 (TRIREDRAFT_73621; EGR52182.1): polyketide synthase Sor2
- sor5 (TRIREDRAFT_73623; EGR52183.1): FAD-dependent monooxygenase Sor5
- sor6 (TRIREDRAFT_43701; EGR52691.1): major facilitator superfamily transporter Sor6
- sor3 (TRIREDRAFT_102497; EGR52184.1): transcription factor Sor3
- sor8 (TRIREDRAFT_73631; EGR52692.1): FAD-linked oxidoreductase Sor8
- sor4 (TRIREDRAFT_102499; EGR52693.1): transcription factor Sor4

References: PMID 28010735, doi:10.1186/s12862-016-0834-6